Pi, Glutamine and the Essential Amino Acids in Modulating the Metabolism in Diabetes and Cancer
The Role of Pi, Glutamine and the Essential Amino Acids in Modulating the Metabolism in Diabetes and Cancer. Lakshmipathi Vadlakonda, et al. J Diabetes Metab Disord. 2020 Dec;19(2):1731-1775. PMC7843791, F5

Schematic Representation of Metabolic Reprogramming During Cell Transformations: The nutrient, mechanical, or proliferative stress induces the EMT in cells, and the cells transform to the mesenchymal state. Suppression of mTORC1 arrests the translation of proteins, which results in the accumulation of unfolded proteins and enhances the ER stress and activates two parallel pathways, the general control nonderepressible 2 (GCN2) and the AMPK. GCN2 suppresses the translation process and rescues cells from apoptosis by phosphorylating the alpha subunit of eukaryotic translation initiation factor 2 (eIF-2 α). But under limited supply of amino acids GCN2 activates translation of the transcription factor, ATF4, which controls the transcription of several genes involved in cellular homeostasis. AMPK pathway activates the autophagy in cells, which hydrolyses several intracellular membrane proteins and the matrix proteins and increase the intracellular non-essential amino acids, induces the membrane plasticity, and activates EMT. AMPK suppresses PFK1 and activates the PPP, one-carbon metabolic pathways and the hexosamine biosynthesis pathways, which modulate temporal changes in nutrient transporters (see Fig. ). Protein degradation increases the availability of amino acids and the arginine -proline-glutamate cycle activates the NO production and the nucleotide synthesis. The GLUD1 produces ammonia for pyrimidine synthesis, and 2-OG activates the isocitrate synthesis, when coupled to the oxPPP (FIG.9). 2-OG is an epigenetic modifier and activates the demethylases and suppresses the HIF1 transcription factor. It has lesser effect on the HIF2 transcription and the glutamine and BCAA transporters. Stress induces the activation of adrenergic receptors, and the catecholamines activate the cAMP pathway, which activates the lipolysis and the anchorage independent proliferation. Fatty acids and their metabolites activate the GPCRs and produce the second messengers and protein kinases as well as the acetyl-CoA and ketoacids, which remodel the cell metabolism by epigenetic modulation, cholesterol synthesis. Insulin activates the Pi dependent mitochondrial glutamine metabolism and activates the cell cycle exit by coordinating the synthesis of membrane lipids and tubulins for mitotic spindle formation. Insulin resistance inhibits the mitotic exit, but ASNS activates the asparagine synthesis and cell survival. Surviving cells evade the G2 check point by mitotic slippage (See also Fig. )
